Wolf2000 - Cellular interaction on glycolytic oscillations in yeast (BioModels BIOMD0000000691)

Organism: Saccharomyces
Publication: PMID 10702114
Annotated as: Reactome R-HSA-70171, GO:0006096, KEGG map00010

Wolf2000 - Cellular interaction on glycolytic oscillations in yeast
A two-cell model of glycolysis.
This model is described in the article:
Effect of cellular interaction on glycolytic oscillations in yeast: a theoretical investigation.
Wolf J, Heinrich R.
Biochem. J. 2000 Jan; 345 Pt 2: 321-334
Abstract:
On the basis of a detailed model of yeast glycolysis, the effect of intercellular dynamics is analysed theoretically. The model includes the main steps of anaerobic glycolysis, and the production of ethanol and glycerol. Transmembrane diffusion of acetaldehyde is included, since it has been hypothesized that this substance mediates the interaction. Depending on the kinetic parameter, the single-cell model shows both stationary and oscillatory behaviour. This agrees with experimental data with respect to metabolite concentrations and phase shifts. The inclusion of intercellular coupling leads to a variety of dynamical modes, such as synchronous oscillations, and different kinds of asynchronous behavior. These oscillations can co-exist, leading to bi- and tri-rhythmicity. The corresponding parameter regions have been identified by a bifurcation analysis. The oscillatory dynamics of synchronized cell populations are investigated by calculating the phase responses to acetaldehyde pulses. Simulations are performed with respect to the synchronization of two subpopulations that are oscillating out of phase before mixing. The effect of the various process on synchronization is characterized quantitatively. While continuous exchange of acetaldehyde might synchronize the oscillations for appropriate sets of parameter values, the calculated synchronization time is longer than that observed experimentally. It is concluded either that addition to the transmembrane exchange of acetaldehyde, other processes may contribute to intercellular coupling, or that intracellular regulator feedback plays a role in the acceleration of the synchronization. for appropriate sets of parameter values, the calculated synchronization time is longer than that observed experimentally. It is concluded either that addition to the transmembrane exchange of acetaldehyde, other processes may contribute to intercellular coupling, or that intracellular regulator feedback plays a role in the acceleration of the synchronization.

Compartments: Cell 1 (size 1) ; Cell 2 (size 1) ; Compartment (size 1)

Species
- S1 [Cell 1]: symbol S1__Cell_1_; initial 5.8; CHEBI:17234; KEGG C00031
- S1 [Cell 2]: symbol S1__Cell_2_; initial 2.9; CHEBI:17234; KEGG C00031
- S2 [Cell 1]: symbol S2__Cell_1_; initial 0.9; KEGG C00661; KEGG C00111
- S2 [Cell 2]: symbol S2__Cell_2_; initial 0.45; KEGG C00661; KEGG C00111
- S3 [Cell 1]: symbol S3__Cell_1_; initial 0.2; CHEBI:89363; KEGG C00236
- S3 [Cell 2]: symbol S3__Cell_2_; initial 0.1; CHEBI:89363; KEGG C00236
- S4 [Cell 1]: symbol S4__Cell_1_; initial 0.2; KEGG C00022; KEGG C00084
- S4 [Cell 2]: symbol S4__Cell_2_; initial 0.1; KEGG C00084; KEGG C00022
- N2 [Cell 1]: symbol N2__Cell_1_; initial 0.1; KEGG C00004; CHEBI:16908
- N2 [Cell 2]: symbol N2__Cell_2_; initial 0.05; CHEBI:16908; KEGG C00004
- A3 [Cell 1]: symbol A3__Cell_1_; initial 3.2; CHEBI:15422; KEGG C00002
- A3 [Cell 2]: symbol A3__Cell_2_; initial 0.2; CHEBI:15422; KEGG C00002
- S4_ex [Compartment]: initial 0.1
- A [Compartment]: initial 4; fixed; KEGG C00002; KEGG C00008
- N [Compartment]: initial 1; fixed; KEGG C00004; KEGG C00003
- N1 [Cell 1]: symbol N1__Cell_1_; initial 0.9; fixed; CHEBI:15846; KEGG C00003
- N1 [Cell 2]: symbol N1__Cell_2_; initial 0.95; fixed; KEGG C00003; CHEBI:15846
- A2 [Cell 1]: symbol A2__Cell_1_; initial 0.8; fixed; CHEBI:16761; KEGG C00008
- A2 [Cell 2]: symbol A2__Cell_2_; initial 3.8; fixed; CHEBI:16761; KEGG C00008

Reactions
1. v1_cell_1: S1 [Cell 1] + 2 A3 [Cell 1] => 2 S2 [Cell 1]
   rate = Cell_1 * function_for_v1(k1, S1__Cell_1_, A3__Cell_1_, K_I, q)
   KEGG R01015, KEGG R01070, KEGG R02740, KEGG R04779, KEGG R01786
2. v1_cell_2: S1 [Cell 2] + 2 A3 [Cell 2] => 2 S2 [Cell 2]
   rate = Cell_2 * function_for_v1(k1, S1__Cell_2_, A3__Cell_2_, K_I, q)
   KEGG R01070, KEGG R01015, KEGG R02740, KEGG R04779, KEGG R01786
3. v2_cell_1: S2 [Cell 1] + N1 [Cell 1] => S3 [Cell 1] + N2 [Cell 1]
   rate = Cell_1 * function_for_v2(k2, S2__Cell_1_, N1__Cell_1_)
   KEGG R01061
4. v2_cell_2: S2 [Cell 2] + N1 [Cell 2] => S3 [Cell 2] + N2 [Cell 2]
   rate = Cell_2 * function_for_v2(k2, S2__Cell_2_, N1__Cell_2_)
   KEGG R01061
5. v3_cell_1: S3 [Cell 1] + A2 [Cell 1] => S4 [Cell 1] + 2 A3 [Cell 1]
   rate = Cell_1 * function_for_v3(k3, S3__Cell_1_, A2__Cell_1_)
   KEGG R00200, KEGG R00658, KEGG R01512, KEGG R01518
6. v3_cell_2: S3 [Cell 2] + A2 [Cell 2] => S4 [Cell 2] + 2 A3 [Cell 2]
   rate = Cell_2 * function_for_v3(k3, S3__Cell_2_, A2__Cell_2_)
   KEGG R01512, KEGG R00658, KEGG R00200, KEGG R01518
7. v4_cell_1: S4 [Cell 1] + N2 [Cell 1] => (nothing)
   rate = Cell_1 * k4 * S4__Cell_1_ * N2__Cell_1_
   KEGG R00754
8. v4_cell_2: S4 [Cell 2] + N2 [Cell 2] => (nothing)
   rate = Cell_2 * k4 * S4__Cell_2_ * N2__Cell_2_
   KEGG R00754
9. v5_cell_1: A3 [Cell 1] => (nothing)
   rate = Cell_1 * k5 * A3__Cell_1_
10. v5_cell_2: A3 [Cell 2] => (nothing)
   rate = Cell_2 * k5 * A3__Cell_2_
11. v6_cell_1: S2 [Cell 1] + N2 [Cell 1] => (nothing)
   rate = Cell_1 * k6 * S2__Cell_1_ * N2__Cell_1_
   KEGG R01036
12. v6_cell_2: S2 [Cell 2] + N2 [Cell 2] => (nothing)
   rate = Cell_2 * k6 * S2__Cell_2_ * N2__Cell_2_
   KEGG R01036
13. v7: S4_ex [Compartment] => (nothing)
   rate = Compartment * k * S4_ex
14. S1_cell_1 glucose influx: (nothing) => S1 [Cell 1]
   rate = Cell_1 * Constant_flux__irreversible(J0)
   GO:1904659
15. S1_cell_2 glucose influx: (nothing) => S1 [Cell 2]
   rate = Cell_2 * Constant_flux__irreversible(J0)
   GO:1904659
16. S4_cell_1 export: S4 [Cell 1] => (nothing)
   rate = Cell_1 * Constant_flux__irreversible(J_cell_1)
   GO:1901475
17. S4_cell_2 export: S4 [Cell 2] => (nothing)
   rate = Cell_2 * Constant_flux__irreversible(j_cell_2)
   GO:1901475
18. S4_ex import: (nothing) => S4_ex [Compartment]
   rate = Compartment * function_for_d_dt_S4_ex(phi, J_cell_1, j_cell_2)
   GO:1901475

Rules and equations
- j_cell_2 = kappa * (S4__Cell_2_ - S4_ex)
- J_cell_1 = kappa * (S4__Cell_1_ - S4_ex)
- N1__Cell_2_ = N - N2__Cell_2_
- N1__Cell_1_ = N - N2__Cell_1_
- A2__Cell_1_ = A - A3__Cell_1_
- A2__Cell_2_ = A - A3__Cell_2_

Functions
- Constant_flux__irreversible(v) = v
- function_for_v2(k2, S2, N1) = k2 * S2 * N1
- function_for_d_dt_S4_ex(phi, J1, J2) = phi / 2 * (J1 + J2)
- function_for_v1(k1, S1, A3, K_I, q) = k1 * S1 * A3 * (1 + (A3 / K_I)^q)^(-1)
- function_for_v3(k3, S3, A2) = k3 * S3 * A2

Parameters
k1 = 100; K_I = 0.52; q = 4; k2 = 6; k3 = 16; k4 = 100; k5 = 1.28; k6 = 12; k = 1.5; J0 = 3; kappa = 13; phi = 0.1